Organism: Homo sapiens
Source: scConnect, family

Members (5):
1. CYP7A1, CYP7B1, CYP8B1, PTGIS, TBXAS1

Category: CYP5, CYP7 and CYP8 families